Pathway figure: Schematic image shows the role of neuronal CTSS in the process of aging and Alzheimer's disease (AD)
Paper: Neuronal cathepsin S increases neuroinflammation and causes cognitive decline via CX3CL1‐CX3CR1 axis and JAK2‐STAT3 pathway in aging and Alzheimer's disease. Pei‐Pei Liu, et al. Aging Cell. 2025 Feb;24(2). PMC11822647, F8
Candidate Homo sapiens genes, from OCR of the figure and alias matching: MICE, CTSS, CX3CL1, CX3CR1, JAK2, STAT3

Caption: A schematic image shows the role of neuronal CTSS in the process of aging and Alzheimer's disease (AD). Left: In young and healthy mice, neuronal CTSS can induce the secretion of CX3CL1 by neurons and acts on CX3CR1 receptors in microglia, which degrades proteins along the endocytic pathway; Right: In aging and AD model mice, the expression level of neuronal CTSS was significantly elevated in neurons, which increases neuroinflammation and causes cognitive decline via CX3CL1‐CX3CR1 axis and JAK2‐STAT3 pathway. LY 3000328, the selective inhibitor of CTSS, LY3000328, significantly rescues AD‐related pathological features in APP/PS1 mice
